# Alprazolam Predicted Metabolism Pathway (SMP0174641, PW176319)

Organism: Homo sapiens
Category: Metabolic

## Summary
Metabolites of sildenafil are predicted with biotransformer.

## Proteins
Cytochrome P450 3A4 (CYP3A4, P08684)

## Compounds and other labels in the diagram
Alprazolam; Liver

## References
PMID 35536252, PMID 11181494, PMID 3460094, PMID 3267210